# 3-O-acetyl-4'-O-demethylpapaveroxine 4'-O-methyltransferase subunit OMT3
KEGG ortholog K23158
Symbol: OMT3

## Reactions catalysed
  4'-O-Desmethyl-3-O-acetylpapaveroxine + S-Adenosyl-L-methionine <=> 3-O-Acetylpapaveroxine + S-Adenosyl-L-homocysteine (R11692)
  Narcotoline + S-Adenosyl-L-methionine <=> alpha-Narcotine + S-Adenosyl-L-homocysteine (R12262)

## Pathways
  Isoquinoline alkaloid biosynthesis (map00950)
  Metabolic pathways (map01100)
  Biosynthesis of secondary metabolites (map01110)

## Modules
  Noscapine biosynthesis, (S)-reticuline => noscapine (M00946)

## References
  Park MR et al. Heterodimeric O-methyltransferases involved in the biosynthesis of noscapine in opium poppy. Plant J 95:252-267 (2018) doi:10.1111/tpj.13947
